Organism: Oleidesulfovibrio alaskensis (strain ATCC BAA-1058 / DSM 17464 / G20) (Desulfovibrio alaskensis)

Sub-pathway: 5-aminolevulinate from L-glutamyl-tRNA(Glu)
Step 1 of 2: Glutamyl-tRNA reductase, gene hemA (Dde_2025), UniProt Q30ZS4, EC 1.2.1.70
  (S)-4-amino-5-oxopentanoate + tRNA(Glu) + NADP(+) = L-glutamyl-tRNA(Glu) + NADPH + H(+) [RHEA:12344]
  Evidence for the pathway: by sequence model
Step 2 of 2: Glutamate-1-semialdehyde 2,1-aminomutase, gene hemL (Dde_3180), UniProt Q30WH2, EC 5.4.3.8
  (S)-4-amino-5-oxopentanoate = 5-aminolevulinate [RHEA:14265]
  Cofactors: pyridoxal 5'-phosphate
  Location: Cytoplasm
  Evidence for the pathway: by sequence model

Sub-pathway: coproporphyrinogen-III from 5-aminolevulinate
Step 2 of 4: Porphobilinogen deaminase, gene hemC (Dde_2621), UniProt Q30Y29, EC 2.5.1.61
  4 porphobilinogen + H2O = hydroxymethylbilane + 4 NH4(+) [RHEA:13185]
  Cofactors: dipyrromethane
  Function: Tetrapolymerization of the monopyrrole PBG into the hydroxymethylbilane pre-uroporphyrinogen in several discrete steps.
  Evidence for the pathway: by sequence model

Pathway: protoporphyrin-IX biosynthesis (porphyrin-containing compound metabolism) in Oleidesulfovibrio alaskensis (strain ATCC BAA-1058 / DSM 17464 / G20) (Desulfovibrio alaskensis).
